Curated chemical-gene interactions, Comparative Toxicogenomics Database
Organism: Sus scrofa

Effects on cell and tissue processes:
- [deoxynivalenol affects regulation of metabolic process] which results in decreased abundance of the compound metabolite, in Serum (PMID 35307453)

Compound: nicotinamide-beta-riboside (MeSH C018613)
